BMAL1 (Homo sapiens): relations recorded in Comparative Toxicogenomics Database
This database curates links between chemicals and genes. Its gene-to-gene pairs are inferred by rule, often only because both genes are linked to the same chemical, so the cited papers may not show a direct effect.

BMAL1 changes the state of AKT1 [PMID 29061316]; CACNA1C [PMID 29061316]; CREB1 [PMID 29061316].
BMAL1 controls expression of ATP5F1A [PMID 30316844]; BDNF [PMID 18815592, 19083991, 21368041, 22194569, 24201284, 29061316 and 2 more]; BNIP3 [PMID 29061316, 30316844]; COX4I1 [PMID 29061316]; COX6C [PMID 29061316, 30316844]; DNM1 [PMID 29061316]; DNM1L [PMID 30316844]; FIS1 [PMID 29061316, 30316844]; HMOX1 [PMID 29061316, 30316844]; MFN1 [PMID 29061316]; MT-ND1 [PMID 29061316, 30316844]; NDUFS1 [PMID 29061316]; NQO1 [PMID 29061316, 30316844]; OPA1 [PMID 30316844]; PINK1 [PMID 30316844]; PNPLA2 [PMID 36805544]; PPARA [PMID 7981125, 19710929, 23499423, 25002143, 26844207, 28123941 and 3 more]; UQCRC2 [PMID 29061316, 30316844]; UQCRFS1 [PMID 30316844].
BMAL1 has its expression controlled by INS [PMID 28628672]; NOG [PMID 27188386]; TNF [PMID 22923002].
BMAL1 is affected by (+)-epicatechin-3-O-gallate [PMID 29061316]; (-)-epigallocatechin 3-gallate [PMID 22079256, 29061316]; 3-isobutyl-1-methyl-7H-xanthine [PMID 28628672]; Arsenic [PMID 25304211]; CGP 52608 [PMID 28238834]; CGS-21680 [PMID 22923002]; Copper [PMID 20971185]; N(alpha)-methyl-L-tryptophan [PMID 31054353]; Zinc deficiency [PMID 18593933]; aflatoxin B1 [PMID 27153756]; all-trans-retinoic acid [PMID 23724009]; aristolochic acid A [PMID 33212167]; atrazine [PMID 22378314, 36841081]; benzo[a]pyrene [PMID 19770486, 21632981, 22316170, 26238291, 27901495]; benzo[a]pyrene diol epoxide I [PMID 19150397]; beta-naphthoflavone [PMID 32151702]; bis(2-ethylhexyl) phthalate [PMID 31163220]; bisphenol A [PMID 28628672]; copper(II) sulfate [PMID 19549813]; cortisol [PMID 21980503]; cyclosporin A [PMID 25562108]; dexamethasone [PMID 23251369, 28628672, 29040059]; dorsomorphin [PMID 27188386]; doxorubicin [PMID 29803840]; entinostat [PMID 27188386].
BMAL1 is affected by gadolinium atom [PMID 34878122]; gallic acid [PMID 29061316, 34408198]; gallocatechin [PMID 29061316]; geraniol [PMID 27683099]; hydrogen peroxide [PMID 29061316, 30316844]; indometacin [PMID 28628672]; lead(0) [PMID 28903495]; methotrexate [PMID 16005536, 24449571]; polyphenol [PMID 30316844]; potassium chromate [PMID 22079256]; prednisolone [PMID 16269518]; progesterone [PMID 20096720]; quercetin [PMID 21632981]; sodium arsenite [PMID 34032870, 35314868]; sunitinib [PMID 31533062]; testosterone [PMID 22539767, 33359661]; tris(2-butoxyethyl) phosphate [PMID 29024780]; urethane [PMID 28818685]; valproic acid [PMID 17963808, 23179753, 24383497, 24935251, 25192806, 25979313 and 5 more]; zoledronic acid [PMID 20977926].
BMAL1 is in a complex with RORA.